EC 3.1.3.7: 3'(2'),5'-bisphosphate nucleotidase

Reaction catalysed:
- adenosine 3',5'-bisphosphate + H2O = AMP + phosphate
Other names: 3'(2'),5'-bisphosphonucleoside 3'(2')-phosphohydrolase; 3'-phosphoadenylylsulfate 3'-phosphatase; DPNPase; phosphoadenylate 3'-nucleotidase
Comments:
- Also acts on 3'-phosphoadenylylsulfate, and on the corresponding 2'-phosphates.
Class: Hydrolases (EC 3.-.-.-) > Acting on ester bonds (EC 3.1.-.-) > Phosphoric monoester hydrolases (EC 3.1.3.-)
Rhea reactions: adenosine 3',5'-bisphosphate + H2O = AMP + phosphate (RHEA:10040); 3'-phosphoadenylyl sulfate + H2O = adenosine 5'-phosphosulfate + phosphate (RHEA:77639); adenosine 2',5'-bisphosphate + H2O = AMP + phosphate (RHEA:77643)
Cofactors recorded on its proteins: Mg(2+) (44), Mn(2+) (6), Co(2+) (2), a divalent metal cation (1), Zn(2+) (1)
Pathways recorded on its proteins:
- Sulfur metabolism (6)
- Sulfur metabolism; sulfate assimilation (4)
- Signal transduction; phosphatidylinositol signaling pathway (4)

Swiss-Prot proteins (47 in 34 organisms):
- Aggregatibacter actinomycetemcomitans (Actinobacillus actinomycetemcomitans) (Haemophilus actinomycetemcomitans): cysQ (P70714)
- Arabidopsis thaliana (Mouse-ear cress): SAL1 (Q42546), SAL2 (O49623), SAL3 (Q8GY63), SAL4 (Q84VY5), AHL (Q38945), At4g05090 (Q9M0Y6)
- Aspergillus nidulans (strain FGSC A4 / ATCC 38163 / CBS 112.46 / NRRL 194 / M139) (Emericella nidulans): AN1769 (Q5BCG1)
- Bacillus subtilis (strain 168): nrnA (O34600)
- Bos taurus (Bovine): BPNT1 (Q3ZCK3), BPNT2 (Q2KJ53)
- Buchnera aphidicola subsp. Acyrthosiphon pisum (strain APS) (Acyrthosiphon pisum symbiotic bacterium): cysQ (P57624)
- Callithrix jacchus (White-tufted-ear marmoset) (Simia Jacchus): BPNT2 (F6Y5S8)
- Candida albicans (strain SC5314 / ATCC MYA-2876) (Yeast): HAL21 (P0CY20), HAL22 (Q59XQ1)
- Candida albicans (strain WO-1) (Yeast): HAL21 (P0CY21)
- Dictyostelium discoideum (Social amoeba): bpnt1 (Q869K3), DDB_G0268652 (Q55F34)
- Entamoeba histolytica (strain ATCC 30459 / HM-1:IMSS / ABRM): EHI_193350 (C4M4T9), EHI_179820 (C4M633)
- Escherichia coli (strain K12): cysQ (P22255)
- Escherichia coli O157:H7: cysQ (Q8XCG6)
- Escherichia coli O6:H1 (strain CFT073 / ATCC 700928 / UPEC): cysQ (Q8FAG5)
- Haemophilus influenzae (strain ATCC 51907 / DSM 11121 / KW20 / Rd): cysQ (P44332)
- Homo sapiens (Human): BPNT1 (O95861), BPNT2 (Q9NX62)
- Mus musculus (Mouse): Bpnt1 (Q9Z0S1), Bpnt2 (Q80V26)
- Mycobacterium bovis (strain ATCC BAA-935 / AF2122/97): cysQ (P65164)
- Mycobacterium leprae (strain TN): cysQ (P46726)
- Mycobacterium tuberculosis (strain ATCC 25618 / H37Rv): cysQ (P9WKJ1), nrnA (P71615)
- Mycobacterium tuberculosis (strain CDC 1551 / Oshkosh): cysQ (P9WKJ0)
- Mycoplasmoides genitalium (strain ATCC 33530 / DSM 19775 / NCTC 10195 / G37) (Mycoplasma genitalium): nrnA (P22746)
- Mycoplasmoides pneumoniae (strain ATCC 29342 / M129 / Subtype 1) (Mycoplasma pneumoniae): nrnA (P75144)
- Oryza sativa (Rice): RHL (P0C5A3)
- Oryza sativa subsp. japonica (Rice): Os12g0183300 (Q2QWT4)
- Rattus norvegicus (Rat): Bpnt1 (Q9Z1N4), Bpnt2 (D4AD37)
- Saccharomyces cerevisiae (strain ATCC 204508 / S288c) (Baker's yeast): MET22 (P32179)
- Salmonella typhi: cysQ (Q8Z153)
- Salmonella typhimurium (strain LT2 / SGSC1412 / ATCC 700720): cysQ (P26264)
- Schizosaccharomyces pombe (strain 972 / ATCC 24843) (Fission yeast): tol1 (O94505)
- Shigella flexneri: cysQ (P59735)
- Streptococcus mutans serotype c (strain ATCC 700610 / UA159): nrnA (Q8DTN6)
- Sus scrofa (Pig): BPNT2 (F1RT67)
- Thermus thermophilus (strain ATCC 27634 / DSM 579 / HB8): nrnA (Q5SM25)
